Thiocarboxylated-MPT-synthases (cpd28260) in ModelSEED biochemistry

formula C4H7N2O2RS, charge 0; SMILES *[NH2+]CC(=O)NCC(=O)[S-]

Synonyms: a [small subunit of molybdopterin synthase]-Gly-NH-CH2-C(O)SH; a thiocarboxy-[small subunit of molybdopterin synthase]; a thiocarboxylated [small subunit of molybdopterin synthase]

MetaCyc Thiocarboxylated-MPT-synthases

Formed in:
- H+ + Carboxyadenylated-MPT-synthases + Persulfurated-L-cysteine-desulfurases <=> AMP + L-Cysteine-Desulfurases + Thiocarboxylated-MPT-synthases (rxn22934, EC 2.8.1.11)
- L-Cysteine + Carboxyadenylated-MPT-synthases <=> AMP + L-Alanine + Thiocarboxylated-MPT-synthases (rxn28193, EC 2.8.1.7)
- C15812 + Carboxyadenylated-MPT-synthases + Donor-H2 <=> AMP + H+ + Acceptor + L-Cysteine-Desulfurases + Thiocarboxylated-MPT-synthases (rxn47008, EC 2.8.1.11)
- Carboxyadenylated-MPT-synthases + Donor-H2 + Persulfurated-L-cysteine-desulfurases <=> AMP + H+ + Acceptor + L-Cysteine-Desulfurases + Thiocarboxylated-MPT-synthases (rxn57874)
Consumed in:
- H2O + Precursor Z + 2 Thiocarboxylated-MPT-synthases <=> Molybdopterin + 2 MPT-Synthases (rxn24830, EC 2.8.1.12)
- H2O + Precursor Z + 2 Thiocarboxylated-MPT-synthases <=> 4 H+ + Molybdopterin + 2 Thi-S (rxn41896, EC 2.8.1.12)